EC 6.3.2.3: glutathione synthase (BRENDA) (part 3 of 6)
Reaction: ATP + gamma-L-glutamyl-L-cysteine + glycine = ADP + phosphate + glutathione

Lee, T.D.; Yang, H.; Whang, J.; Lu, S.C. Cloning and characterization of the human glutathione synthetase 5'-flanking region (2005), Biochem. J., 390, 521-528.
Organisms: Homo sapiens
Protein: GSS (P48637)
Natural substrates and products: ATP + gamma-Glu-L-Cys + Gly -> ADP + phosphate + glutathione (two NFE2 sites in the human GSS promoter play important roles in the basal expression of glutathione synthetase. The glutathione synthetase gene expression is also regulated by Nrf2)

Skipsey, M.; Davis, B.G.; Edwards, R. Diversification in substrate usage by glutathione synthetases from soya bean (Glycine max), wheat (Triticum aestivum) and maize (Zea mays) (2005), Biochem. J., 391, 567-574.
Organisms: Glycine max, Triticum aestivum, Zea mays
Protein: hGS (Q9M426) (recombinant) [Glycine max]; gs2 (Q7X9G0), LOC543030 (Q7X9G1) (gs2 (Q7X9G0): recombinant; LOC543030 (Q7X9G1): recombinant) [Triticum aestivum]; gs (Q7XB40) (recombinant) [Zea mays]
Substrates and products: ATP + gamma-L-Glu-L-Cys + 3-amino-1-propanol -> ADP + phosphate + L-gamma-glutamyl-N-(3-hydroxypropyl)-L-cysteinamide [Glycine max, Triticum aestivum]; ATP + gamma-L-Glu-L-Cys + alpha-aminobutyric acid -> ADP + phosphate + gamma-Glu-L-Cys-alpha-aminobutyric acid [Triticum aestivum]; ATP + gamma-L-Glu-L-Cys + beta-Ala -> ADP + phosphate + gamma-Glu-L-Cys-beta-Ala [Zea mays, Triticum aestivum]; ATP + gamma-L-Glu-L-Cys + beta-Ala -> ADP + phosphate + gamma-Glu-L-Cys-beta-Ala (no activity with L-Ala or D-Ala) [Glycine max]; ATP + gamma-L-Glu-L-Cys + beta-Ala -> ADP + phosphate + gamma-L-Glu-L-Cys-beta-Ala (no activity with D-Ala) [Triticum aestivum]; ATP + gamma-L-Glu-L-Cys + beta-aminoisobutyric acid -> ADP + phosphate + gamma-Glu-L-Cys-beta-aminoisobutyric acid [Glycine max, Triticum aestivum]; ATP + gamma-L-Glu-L-Cys + beta-aminoisobutyric acid -> ADP + phosphate + gamma-L-Glu-L-Cys-beta-aminoisobutyric acid [Triticum aestivum]; ATP + gamma-L-Glu-L-Cys + D-Ala -> ADP + phosphate + gamma-Glu-L-Cys-D-Ala [Zea mays, Triticum aestivum]; ATP + gamma-L-Glu-L-Cys + D-Ser -> ADP + phosphate + gamma-Glu-L-Cys-D-Ser [Glycine max, Triticum aestivum]; ATP + gamma-L-Glu-L-Cys + ethanolamine -> ADP + phosphate + gamma-Glu-L-Cys-ethanolamine [Glycine max, Triticum aestivum]; ATP + gamma-L-Glu-L-Cys + gamma-aminobutyric acid -> ADP + phosphate + gamma-Glu-L-Cys-gamma-aminobutyric acid [Zea mays, Glycine max, Triticum aestivum]; ATP + gamma-L-Glu-L-Cys + gamma-aminobutyric acid -> ADP + phosphate + gamma-L-Glu-L-Cys-gamma-aminobutyric acid [Triticum aestivum]; ATP + gamma-L-Glu-L-Cys + Gly -> ADP + phosphate + glutathione [Zea mays, Triticum aestivum, Glycine max]; ATP + gamma-L-Glu-L-Cys + L-2,3-diaminopropionic acid -> ADP + phosphate + gamma-Glu-L-Cys-L-2,3-diaminopropionic acid [Zea mays, Glycine max, Triticum aestivum]; ATP + gamma-L-Glu-L-Cys + L-2,3-diaminopropionic acid -> ADP + phosphate + gamma-L-Glu-L-Cys-L-2,3-diaminopropionic acid [Triticum aestivum]; ATP + gamma-L-Glu-L-Cys + L-Ala -> ADP + phosphate + gamma-Glu-L-Cys-L-Ala [Zea mays, Triticum aestivum]; ATP + gamma-L-Glu-L-Cys + L-Ala -> ADP + phosphate + gamma-L-Glu-L-Cys-L-Ala (no activity with D-Ala) [Triticum aestivum]; ATP + gamma-L-Glu-L-Cys + L-Orn -> ADP + phosphate + gamma-Glu-L-Cys-L-Orn [Glycine max, Triticum aestivum]
KM: 0.03 mM for gamma-Glu-L-Cys (pH 8.0, 30°C, with Gly as cosubstrate) [Zea mays]; 0.06 mM for gamma-Glu-L-Cys (pH 8.0, 30°C, with beta-Ala as cosubstrate) [Glycine max]; 0.07 mM for glycine (pH 8.0, 30°C) [Triticum aestivum]; 0.1 mM for gamma-Glu-L-Cys (pH 8.0, 30°C, with Gly as cosubstrate) [Triticum aestivum]; 0.16 mM for glycine (pH 8.0, 30°C) [Triticum aestivum]; 0.18 mM for Gly (pH 8.0, 30°C) [Zea mays]; 0.18 mM for gamma-Glu-L-Cys (pH 8.0, 30°C) [Triticum aestivum]; 0.32 mM for beta-Ala (pH 8.0, 30°C) [Glycine max]; 0.592 mM for beta-Ala (pH 8.0, 30°C) [Zea mays]; 19 mM for glycine (pH 8.0, 30°C) [Glycine max]; 170 mM for beta-Ala (pH 8.0, 30°C) [Triticum aestivum]
Names used: TAGS1 [Triticum aestivum]; TaGS2 [Triticum aestivum]; ZmGS [Zea mays]

Gupta, S.; Srivastava, A.K.; Banu, N. Setaria cervi: kinetic studies of filarial glutathione synthetase by high performance liquid chromatography (2005), Exp. Parasitol., 111, 137-141.
Organisms: Setaria cervi
Natural substrates and products: ATP + gamma-L-Glu-L-Cys + Gly -> ADP + phosphate + glutathione (enzyme catalyzes the final step of glutathione biosynthesis)
Substrates and products: ATP + gamma-L-Glu-L-Cys + Gly -> ADP + phosphate + glutathione
Inhibitors (-): L-cystine (1 mM, 11% inhibition); NEM (IC50: 9 mM, almost complete inhibition at 20 mM)
IC50: 9 mM for NEM (IC50: 9 mM, almost complete inhibition at 20 mM)
KM: the KM-value for gamma-L-Glu-L-Cys gives a distinctly nonlinear double-reciprocal plot; 0.41 mM for Gly (37°C); 0.95 mM for ATP (37°C)
Localisation: cytosol

Jez, J.M.; Cahoon, R.E. Kinetic mechanism of glutathione synthetase from Arabidopsis thaliana (2004), J. Biol. Chem., 279, 42726-42731.
Organisms: Arabidopsis thaliana
Protein: GSH2 (P46416)
Substrates and products: ATP + gamma-Glu-L-Cys + Gly -> ADP + phosphate + glutathione (random ter-reactant mechanism, ADP is the last product released)
Inhibitors (-): ADP (product inhibition); glutathione (product inhibition); phosphate (product inhibition)
Ki: 0.77 mM for ADP (25°C, pH 7.5, with glycine as varied substrate); 1.89 mM for ADP (25°C, pH 7.5, with ATP as varied substrate); 2.67 mM for ADP (25°C, pH 7.5, with gamma-Glu-L-Cys as varied substrate); 16.6 mM for glutathione (25°C, pH 7.5, with gamma-Glu-L-Cys as varied substrate); 22.7 mM for glutathione (25°C, pH 7.5, with glycine as varied substrate); 25.1 mM for phosphate (25°C, pH 7.5, with ATP as varied substrate); 35.4 mM for glutathione (25°C, pH 7.5, with ATP as varied substrate); 47.3 mM for phosphate (25°C, pH 7.5, with glycine as varied substrate); 69.1 mM for phosphate (25°C, pH 7.5, with gamma-Glu-L-Cys as varied substrate)
KM: 0.039 mM for gamma-Glu-L-Cys (25°C, pH 7.5); 0.057 mM for ATP (25°C, pH 7.5); 1.51 mM for Gly (25°C, pH 7.5)
kcat: 12.1 s-1 for ATP (25°C, pH 7.5); 12.2 s-1 for gamma-Glu-L-Cys (25°C, pH 7.5); 12.6 s-1 for Gly (25°C, pH 7.5)
Cloning: overexpression in an Escherichia coli expression system
Purification: recombinant enzyme

Janowiak, B.E.; Griffith, O.W. Glutathione synthesis in Streptococcus agalactiae. One protein accounts for gamma-glutamylcysteine synthetase and glutathione synthetase activities (2005), J. Biol. Chem., 280, 11829-11839.
Organisms: Streptococcus agalactiae
Substrates and products: ATP + gamma-L-Glu-L-Cys + Gly -> ADP + phosphate + glutathione
KM: 5.9 mM for gamma-L-Glu-L-Cys
Specific activity: 19.33 µmol/min/mg
Subunits: monomer (bifunctional enzyme accounts for gamma-glutamylcysteine synthetase and glutathione synthetase activities)
Molecular weight: 70000 Da (bifunctional enzyme accounts for gamma-glutamylcysteine synthetase and glutathione synthetase activities, gel filtration)
Storage: 4°C, -20°C or -80°C, the isolated enzyme loses activity quickly (about 50% in 24 h), with or without glycerol
Purification: His6-gamma-GCS-GS, bifunctional enzyme accounts for gamma-glutamylcysteine synthetase and glutathione synthetase activities
Names used: gamma-GCS-GS (bifunctional enzyme accounts for gamma-glutamylcysteine synthetase and glutathione synthetase activities)

Vergauwen, B.; De Vos, D.; Van Beeumen, J.J. Characterization of the bifunctional gamma -glutamate-cysteine ligase-glutathione synthetase (GshF) of Pasteurella multocida (2005), J. Biol. Chem., 281, 4380-4394.
Organisms: Pasteurella multocida
Substrates and products: ATP + gamma-Glu-L-Cys + Gly -> ADP + phosphate + glutathione
Cofactors: ATP
Metals and ions: Mg2+ (required); Mn2+ (required)
KM: 0.09 mM for Gly (pH 8.2, 25°C); 0.42 mM for ATP (inTris-HCl buffer (200 mM, pH 8.2)); 0.53 mM for ATP (pH 8.2, 25°C); 5.9 mM for gamma-Glu-L-Cys (inTris-HCl buffer (200 mM, pH 8.2)); 6.3 mM for Gly (inTris-HCl buffer (200 mM, pH 8.2)); 81 mM for gamma-Glu-L-Cys (pH 8.2, 25°C)
kcat: 25.5 s-1 for ATP (pH 8.2, 25°C); 26.9 s-1 for gamma-Glu-L-Cys (pH 8.2, 25°C); 36.3 s-1 for Gly (pH 8.2, 25°C); 55 s-1 for ATP (inTris-HCl buffer (200 mM, pH 8.2)); 55 s-1 for Gly (inTris-HCl buffer (200 mM, pH 8.2)); 55 s-1 for gamma-Glu-L-Cys (inTris-HCl buffer (200 mM, pH 8.2))
Subunits: dimer (2 * 85000, SDS-PAGE); dimer (2 * 85000, gel filtration)
Molecular weight: 85000 Da (2 * 85000, SDS-PAGE); 85000 Da (2 * 85000, gel filtration); 85860 Da (calculated from amino acid sequence); 191000 Da (bifunctional enzyme gamma-glutamate-cysteine ligase-glutathione synthetase, gel filtration); 220000 Da (about 220000 Da, gel filtration)
Storage: -80°C, 50 mM Tris-HCl, pH 7.4, 100 mM NaCl, can be stored for up to 6 months without significant loss of activity; -80°C, in 50 mM Tris-HCl (pH 7.4) containing100 mM NaCl, up to 6 months, without significant loss of activity
Cloning: expressed in Escherichia coli strain K12; expression in Escherichia coli
Purification: Q-Sepharose FF HR 16/10 column chromatography, butyl-Sepharose FF HR 16/10 column chromatography, HiPrep 26/10 desalting column chromatography, Source Q anion-exchange resin chromatography, and Superdex G-200 (16/60) gel filtration; recombinant enzyme
Names used: gamma -glutamate-cysteine ligase-glutathione synthetase (bifunctional enzyme); gamma-glutamate-cysteine ligase/glutathione synthetase; GshF (bifunctional enzyme); GshF (bifunctional enzyme gamma -glutamate-cysteine ligase-glutathione synthetase)

Gomez, L.D.; Vanacker, H.; Buchner, P.; Noctor, G.; Foyer, C.H. Intercellular distribution of glutathione synthesis in maize leaves and its response to short-term chilling (2004), Plant Physiol., 134, 1662-1671.
Organisms: Zea mays
Protein: gsh2 (Q8W4W2)
Substrates and products: ATP + gamma-Glu-L-Cys + Gly -> ADP + phosphate + glutathione
Source tissue: leaf (under optimal conditions found in bundle sheath and mesophyll cells, chilling stress does not affect total leaf GSH-S transcripts)
Names used: GSH-S

Kino, K.; Kuratsu, S.; Noguchi, A.; Kokubo, M.; Nakazawa, Y.; Arai, T.; Yagasaki, M.; Kirimura, K. Novel substrate specificity of glutathione synthesis enzymes from Streptococcus agalactiae and Clostridium acetobutylicum (2007), Biochem. Biophys. Res. Commun., 352, 351-359.
Organisms: Clostridium acetobutylicum, Clostridium acetobutylicum NBRC13948, Streptococcus agalactiae, Streptococcus agalactiae 2603 V/R
Protein: gshAB (Q8DXM9) [Streptococcus agalactiae, Streptococcus agalactiae 2603 V/R]
Substrates and products: ATP + gamma-Glu-L-Cys + Gly -> ADP + phosphate + glutathione [Clostridium acetobutylicum, Streptococcus agalactiae, Streptococcus agalactiae 2603 V/R, Clostridium acetobutylicum NBRC13948]
Cofactors: ATP [Clostridium acetobutylicum, Streptococcus agalactiae]
Molecular weight: 85000 Da (SDS-PAGE) [Clostridium acetobutylicum]
Cloning: expressed in Escherichia coli BL-21DELTA(DE3) cells [Clostridium acetobutylicum, Streptococcus agalactiae]
Names used: Glutathione synthetase [Clostridium acetobutylicum, Streptococcus agalactiae]

Dinescu, A.; Anderson, M.E.; Cundari, T.R. Catalytic loop motion in human glutathione synthetase: A molecular modeling approach (2007), Biochem. Biophys. Res. Commun., 353, 450-456.
Organisms: Homo sapiens
Substrates and products: ATP + gamma-Glu-L-Cys + Gly -> ADP + phosphate + glutathione
Cofactors: ATP
Metals and ions: Mg2+ (required)
Names used: Glutathione synthetase

Janowiak, B.E.; Hayward, M.A.; Peterson, F.C.; Volkman, B.F.; Griffith, O.W. gamma-Glutamylcysteine synthetase-glutathione synthetase: domain structure and identification of residues important in substrate and glutathione binding (2006), Biochemistry, 45, 10461-10473.
Organisms: Streptococcus agalactiae
Substrates and products: ATP + gamma-Glu-L-Cys + Gly -> ADP + phosphate + glutathione
Cofactors: ATP
Inhibitors (-): not inhibited by glutathione
KM: 0.42 mM for ATP (wild type enzyme); 0.624 mM for ATP (mutant enzyme K526A); 4.9 mM for ATP (mutant enzyme D448A, in 150 mM Tris-HCl buffer, pH 8.4, 100 mM KCl, 40 mM MgCl2, 0.3 mM EDTA); 5.9 mM for gamma-Glu-L-Cys (wild type enzyme, in 150 mM Tris-HCl buffer, pH 8.4, 100 mM KCl, 40 mM MgCl2, 0.3 mM EDTA); 6.3 mM for Gly (wild type enzyme, in 150 mM Tris-HCl buffer, pH 8.4, 100 mM KCl, 40 mM MgCl2, 0.3 mM EDTA); 7.5 mM for gamma-Glu-L-Cys (mutant enzyme D448A, in 150 mM Tris-HCl buffer, pH 8.4, 100 mM KCl, 40 mM MgCl2, 0.3 mM EDTA); 7.5 mM for gamma-Glu-L-Cys (mutant enzyme K526A, in 150 mM Tris-HCl buffer, pH 8.4, 100 mM KCl, 40 mM MgCl2, 0.3 mM EDTA); 11.8 mM for Gly (mutant enzyme K526A, in 150 mM Tris-HCl buffer, pH 8.4, 100 mM KCl, 40 mM MgCl2, 0.3 mM EDTA); 13.4 mM for ATP (mutant enzyme K489A, in 150 mM Tris-HCl buffer, pH 8.4, 100 mM KCl, 40 mM MgCl2, 0.3 mM EDTA); 23.8 mM for Gly (mutant enzyme D448A, in 150 mM Tris-HCl buffer, pH 8.4, 100 mM KCl, 40 mM MgCl2, 0.3 mM EDTA); 28 mM for Gly (mutant enzyme K489A, in 150 mM Tris-HCl buffer, pH 8.4, 100 mM KCl, 40 mM MgCl2, 0.3 mM EDTA); 31 mM for gamma-Glu-L-Cys (mutant enzyme K489A, in 150 mM Tris-HCl buffer, pH 8.4, 100 mM KCl, 40 mM MgCl2, 0.3 mM EDTA)
Variants: D448A (low activity); H144A (higher activity than the wild type enzyme); K485A (very low activity); K489A (low activity); K526A (very low activity)
Subunits: dimer (2 * 88000, gel filtration)
Molecular weight: 88000 Da (2 * 88000, gel filtration)
Purification: Ni2+-NTA resin chromatography
Names used: gamma-GCS-GS (bifunctional enzyme, with a glutathione synthetase at the C terminus); gamma-glutamylcysteine synthetase-glutathione synthetase

Allen, T.C.; Granville, L.A.; Cagle, P.T.; Haque, A.; Zander, D.S.; Barrios, R. Expression of glutathione S-transferase pi and glutathione synthase correlates with survival in early stage non-small cell carcinomas of the lung (2007), Hum. Pathol., 38, 220-227.
Organisms: Homo sapiens
Substrates and products: ATP + gamma-Glu-L-Cys + Gly -> ADP + phosphate + glutathione
Cofactors: ATP
Localisation: cytoplasm
Source tissue: lung carcinoma cell
Names used: GSH2

Herrera, K.; Cahoon, R.E.; Kumaran, S.; Jez, J. Reaction mechanism of glutathione synthetase from Arabidopsis thaliana: site-directed mutagenesis of active site residues (2007), J. Biol. Chem., 282, 17157-17165.
Organisms: Arabidopsis thaliana
Protein: GSH2 (P46416)
Substrates and products: ATP + gamma-Glu-L-Cys + Gly -> ADP + phosphate + glutathione
Cofactors: ATP
KM: 0.035 mM for gamma-Glu-L-Cys (mutant enzyme S155A, at 25°C in 100 mM HEPES (pH 7.5), 150 mM NaCl, 20 mM MgCl2, 2.5 mM gamma-glutamylcysteine, 10 mM glycine, 2.5 mM disodium ATP, 2 mM sodium phosphoenolpyruvate, 0.2 mM NADH, 5 units of type III rabbit muscle pyruvate kinase, and 10 units of type II rabbit muscle lactate dehydrogenase); 0.039 mM for gamma-Glu-L-Cys (wild type enzyme, at 25°C in 100 mM HEPES (pH 7.5), 150 mM NaCl, 20 mM MgCl2, 2.5 mM gamma-glutamylcysteine, 10 mM glycine, 2.5 mM disodium ATP, 2 mM sodium phosphoenolpyruvate, 0.2 mM NADH, 5 units of type III rabbit muscle pyruvate kinase, and 10 units of type II rabbit muscle lactate dehydrogenase); 0.057 mM for ATP (wild type enzyme, at 25°C in 100 mM HEPES (pH 7.5), 150 mM NaCl, 20 mM MgCl2, 2.5 mM gamma-glutamylcysteine, 10 mM glycine, 2.5 mM disodium ATP, 2 mM sodium phosphoenolpyruvate, 0.2 mM NADH, 5 units of type III rabbit muscle pyruvate kinase, and 10 units of type II rabbit muscle lactate dehydrogenase); 0.089 mM for ATP (mutant enzyme Q226A, at 25°C in 100 mM HEPES (pH 7.5), 150 mM NaCl, 20 mM MgCl2, 2.5 mM gamma-glutamylcysteine, 10 mM glycine, 2.5 mM disodium ATP, 2 mM sodium phosphoenolpyruvate, 0.2 mM NADH, 5 units of type III rabbit muscle pyruvate kinase, and 10 units of type II rabbit muscle lactate dehydrogenase); 0.116 mM for ATP (mutant enzyme S153A, at 25°C in 100 mM HEPES (pH 7.5), 150 mM NaCl, 20 mM MgCl2, 2.5 mM gamma-glutamylcysteine, 10 mM glycine, 2.5 mM disodium ATP, 2 mM sodium phosphoenolpyruvate, 0.2 mM NADH, 5 units of type III rabbit muscle pyruvate kinase, and 10 units of type II rabbit muscle lactate dehydrogenase); 0.125 mM for ATP (mutant enzyme R132K, at 25°C in 100 mM HEPES (pH 7.5), 150 mM NaCl, 20 mM MgCl2, 2.5 mM gamma-glutamylcysteine, 10 mM glycine, 2.5 mM disodium ATP, 2 mM sodium phosphoenolpyruvate, 0.2 mM NADH, 5 units of type III rabbit muscle pyruvate kinase, and 10 units of type II rabbit muscle lactate dehydrogenase); 0.129 mM for gamma-Glu-L-Cys (mutant enzyme R132K, at 25°C in 100 mM HEPES (pH 7.5), 150 mM NaCl, 20 mM MgCl2, 2.5 mM gamma-glutamylcysteine, 10 mM glycine, 2.5 mM disodium ATP, 2 mM sodium phosphoenolpyruvate, 0.2 mM NADH, 5 units of type III rabbit muscle pyruvate kinase, and 10 units of type II rabbit muscle lactate dehydrogenase); 0.143 mM for gamma-Glu-L-Cys (mutant enzyme R454K, at 25°C in 100 mM HEPES (pH 7.5), 150 mM NaCl, 20 mM MgCl2, 2.5 mM gamma-glutamylcysteine, 10 mM glycine, 2.5 mM disodium ATP, 2 mM sodium phosphoenolpyruvate, 0.2 mM NADH, 5 units of type III rabbit muscle pyruvate kinase, and 10 units of type II rabbit muscle lactate dehydrogenase); 0.146 mM for gamma-Glu-L-Cys (mutant enzyme R454A, at 25°C in 100 mM HEPES (pH 7.5), 150 mM NaCl, 20 mM MgCl2, 2.5 mM gamma-glutamylcysteine, 10 mM glycine, 2.5 mM disodium ATP, 2 mM sodium phosphoenolpyruvate, 0.2 mM NADH, 5 units of type III rabbit muscle pyruvate kinase, and 10 units of type II rabbit muscle lactate dehydrogenase); 0.166 mM for gamma-Glu-L-Cys (mutant enzyme S153A, at 25°C in 100 mM HEPES (pH 7.5), 150 mM NaCl, 20 mM MgCl2, 2.5 mM gamma-glutamylcysteine, 10 mM glycine, 2.5 mM disodium ATP, 2 mM sodium phosphoenolpyruvate, 0.2 mM NADH, 5 units of type III rabbit muscle pyruvate kinase, and 10 units of type II rabbit muscle lactate dehydrogenase); 0.171 mM for ATP (mutant enzyme R454K, at 25°C in 100 mM HEPES (pH 7.5), 150 mM NaCl, 20 mM MgCl2, 2.5 mM gamma-glutamylcysteine, 10 mM glycine, 2.5 mM disodium ATP, 2 mM sodium phosphoenolpyruvate, 0.2 mM NADH, 5 units of type III rabbit muscle pyruvate kinase, and 10 units of type II rabbit muscle lactate dehydrogenase); 0.175 mM for ATP (mutant enzyme R274K, at 25°C in 100 mM HEPES (pH 7.5), 150 mM NaCl, 20 mM MgCl2, 2.5 mM gamma-glutamylcysteine, 10 mM glycine, 2.5 mM disodium ATP, 2 mM sodium phosphoenolpyruvate, 0.2 mM NADH, 5 units of type III rabbit muscle pyruvate kinase, and 10 units of type II rabbit muscle lactate dehydrogenase); 0.18 mM for ATP (mutant enzyme E220A, at 25°C in 100 mM HEPES (pH 7.5), 150 mM NaCl, 20 mM MgCl2, 2.5 mM gamma-glutamylcysteine, 10 mM glycine, 2.5 mM disodium ATP, 2 mM sodium phosphoenolpyruvate, 0.2 mM NADH, 5 units of type III rabbit muscle pyruvate kinase, and 10 units of type II rabbit muscle lactate dehydrogenase)
KM: 0.189 mM for ATP (mutant enzyme S155A, at 25°C in 100 mM HEPES (pH 7.5), 150 mM NaCl, 20 mM MgCl2, 2.5 mM gamma-glutamylcysteine, 10 mM glycine, 2.5 mM disodium ATP, 2 mM sodium phosphoenolpyruvate, 0.2 mM NADH, 5 units of type III rabbit muscle pyruvate kinase, and 10 units of type II rabbit muscle lactate dehydrogenase); 0.19 mM for ATP (mutant enzyme E220Q, at 25°C in 100 mM HEPES (pH 7.5), 150 mM NaCl, 20 mM MgCl2, 2.5 mM gamma-glutamylcysteine, 10 mM glycine, 2.5 mM disodium ATP, 2 mM sodium phosphoenolpyruvate, 0.2 mM NADH, 5 units of type III rabbit muscle pyruvate kinase, and 10 units of type II rabbit muscle lactate dehydrogenase); 0.194 mM for ATP (mutant enzyme Q226N, at 25°C in 100 mM HEPES (pH 7.5), 150 mM NaCl, 20 mM MgCl2, 2.5 mM gamma-glutamylcysteine, 10 mM glycine, 2.5 mM disodium ATP, 2 mM sodium phosphoenolpyruvate, 0.2 mM NADH, 5 units of type III rabbit muscle pyruvate kinase, and 10 units of type II rabbit muscle lactate dehydrogenase); 0.271 mM for gamma-Glu-L-Cys (mutant enzyme N376A, at 25°C in 100 mM HEPES (pH 7.5), 150 mM NaCl, 20 mM MgCl2, 2.5 mM gamma-glutamylcysteine, 10 mM glycine, 2.5 mM disodium ATP, 2 mM sodium phosphoenolpyruvate, 0.2 mM NADH, 5 units of type III rabbit muscle pyruvate kinase, and 10 units of type II rabbit muscle lactate dehydrogenase); 0.273 mM for gamma-Glu-L-Cys (mutant enzyme E371Q, at 25°C in 100 mM HEPES (pH 7.5), 150 mM NaCl, 20 mM MgCl2, 2.5 mM gamma-glutamylcysteine, 10 mM glycine, 2.5 mM disodium ATP, 2 mM sodium phosphoenolpyruvate, 0.2 mM NADH, 5 units of type III rabbit muscle pyruvate kinase, and 10 units of type II rabbit muscle lactate dehydrogenase); 0.346 mM for ATP (mutant enzyme E371Q, at 25°C in 100 mM HEPES (pH 7.5), 150 mM NaCl, 20 mM MgCl2, 2.5 mM gamma-glutamylcysteine, 10 mM glycine, 2.5 mM disodium ATP, 2 mM sodium phosphoenolpyruvate, 0.2 mM NADH, 5 units of type III rabbit muscle pyruvate kinase, and 10 units of type II rabbit muscle lactate dehydrogenase); 0.37 mM for ATP (mutant enzyme R454A, at 25°C in 100 mM HEPES (pH 7.5), 150 mM NaCl, 20 mM MgCl2, 2.5 mM gamma-glutamylcysteine, 10 mM glycine, 2.5 mM disodium ATP, 2 mM sodium phosphoenolpyruvate, 0.2 mM NADH, 5 units of type III rabbit muscle pyruvate kinase, and 10 units of type II rabbit muscle lactate dehydrogenase); 0.425 mM for gamma-Glu-L-Cys (mutant enzyme K456M, at 25°C in 100 mM HEPES (pH 7.5), 150 mM NaCl, 20 mM MgCl2, 2.5 mM gamma-glutamylcysteine, 10 mM glycine, 2.5 mM disodium ATP, 2 mM sodium phosphoenolpyruvate, 0.2 mM NADH, 5 units of type III rabbit muscle pyruvate kinase, and 10 units of type II rabbit muscle lactate dehydrogenase); 0.695 mM for ATP (mutant enzyme K456M, at 25°C in 100 mM HEPES (pH 7.5), 150 mM NaCl, 20 mM MgCl2, 2.5 mM gamma-glutamylcysteine, 10 mM glycine, 2.5 mM disodium ATP, 2 mM sodium phosphoenolpyruvate, 0.2 mM NADH, 5 units of type III rabbit muscle pyruvate kinase, and 10 units of type II rabbit muscle lactate dehydrogenase); 0.785 mM for ATP (mutant enzyme N376A, at 25°C in 100 mM HEPES (pH 7.5), 150 mM NaCl, 20 mM MgCl2, 2.5 mM gamma-glutamylcysteine, 10 mM glycine, 2.5 mM disodium ATP, 2 mM sodium phosphoenolpyruvate, 0.2 mM NADH, 5 units of type III rabbit muscle pyruvate kinase, and 10 units of type II rabbit muscle lactate dehydrogenase); 0.954 mM for gamma-Glu-L-Cys (mutant enzyme E220Q, at 25°C in 100 mM HEPES (pH 7.5), 150 mM NaCl, 20 mM MgCl2, 2.5 mM gamma-glutamylcysteine, 10 mM glycine, 2.5 mM disodium ATP, 2 mM sodium phosphoenolpyruvate, 0.2 mM NADH, 5 units of type III rabbit muscle pyruvate kinase, and 10 units of type II rabbit muscle lactate dehydrogenase); 1.18 mM for Gly (mutant enzyme E371Q, at 25°C in 100 mM HEPES (pH 7.5), 150 mM NaCl, 20 mM MgCl2, 2.5 mM gamma-glutamylcysteine, 10 mM glycine, 2.5 mM disodium ATP, 2 mM sodium phosphoenolpyruvate, 0.2 mM NADH, 5 units of type III rabbit muscle pyruvate kinase, and 10 units of type II rabbit muscle lactate dehydrogenase); 1.51 mM for Gly (wild type enzyme, at 25°C in 100 mM HEPES (pH 7.5), 150 mM NaCl, 20 mM MgCl2, 2.5 mM gamma-glutamylcysteine, 10 mM glycine, 2.5 mM disodium ATP, 2 mM sodium phosphoenolpyruvate, 0.2 mM NADH, 5 units of type III rabbit muscle pyruvate kinase, and 10 units of type II rabbit muscle lactate dehydrogenase)
KM: 1.67 mM for Gly (mutant enzyme E220Q, at 25°C in 100 mM HEPES (pH 7.5), 150 mM NaCl, 20 mM MgCl2, 2.5 mM gamma-glutamylcysteine, 10 mM glycine, 2.5 mM disodium ATP, 2 mM sodium phosphoenolpyruvate, 0.2 mM NADH, 5 units of type III rabbit muscle pyruvate kinase, and 10 units of type II rabbit muscle lactate dehydrogenase); 1.69 mM for Gly (mutant enzyme Q226N, at 25°C in 100 mM HEPES (pH 7.5), 150 mM NaCl, 20 mM MgCl2, 2.5 mM gamma-glutamylcysteine, 10 mM glycine, 2.5 mM disodium ATP, 2 mM sodium phosphoenolpyruvate, 0.2 mM NADH, 5 units of type III rabbit muscle pyruvate kinase, and 10 units of type II rabbit muscle lactate dehydrogenase); 1.94 mM for gamma-Glu-L-Cys (mutant enzyme E220A, at 25°C in 100 mM HEPES (pH 7.5), 150 mM NaCl, 20 mM MgCl2, 2.5 mM gamma-glutamylcysteine, 10 mM glycine, 2.5 mM disodium ATP, 2 mM sodium phosphoenolpyruvate, 0.2 mM NADH, 5 units of type III rabbit muscle pyruvate kinase, and 10 units of type II rabbit muscle lactate dehydrogenase); 2.16 mM for Gly (mutant enzyme R274K, at 25°C in 100 mM HEPES (pH 7.5), 150 mM NaCl, 20 mM MgCl2, 2.5 mM gamma-glutamylcysteine, 10 mM glycine, 2.5 mM disodium ATP, 2 mM sodium phosphoenolpyruvate, 0.2 mM NADH, 5 units of type III rabbit muscle pyruvate kinase, and 10 units of type II rabbit muscle lactate dehydrogenase); 2.25 mM for Gly (mutant enzyme S155A, at 25°C in 100 mM HEPES (pH 7.5), 150 mM NaCl, 20 mM MgCl2, 2.5 mM gamma-glutamylcysteine, 10 mM glycine, 2.5 mM disodium ATP, 2 mM sodium phosphoenolpyruvate, 0.2 mM NADH, 5 units of type III rabbit muscle pyruvate kinase, and 10 units of type II rabbit muscle lactate dehydrogenase); 2.4 mM for Gly (mutant enzyme K456M, at 25°C in 100 mM HEPES (pH 7.5), 150 mM NaCl, 20 mM MgCl2, 2.5 mM gamma-glutamylcysteine, 10 mM glycine, 2.5 mM disodium ATP, 2 mM sodium phosphoenolpyruvate, 0.2 mM NADH, 5 units of type III rabbit muscle pyruvate kinase, and 10 units of type II rabbit muscle lactate dehydrogenase); 3.34 mM for gamma-Glu-L-Cys (mutant enzyme Q226N, at 25°C in 100 mM HEPES (pH 7.5), 150 mM NaCl, 20 mM MgCl2, 2.5 mM gamma-glutamylcysteine, 10 mM glycine, 2.5 mM disodium ATP, 2 mM sodium phosphoenolpyruvate, 0.2 mM NADH, 5 units of type III rabbit muscle pyruvate kinase, and 10 units of type II rabbit muscle lactate dehydrogenase); 3.41 mM for Gly (mutant enzyme S153A, at 25°C in 100 mM HEPES (pH 7.5), 150 mM NaCl, 20 mM MgCl2, 2.5 mM gamma-glutamylcysteine, 10 mM glycine, 2.5 mM disodium ATP, 2 mM sodium phosphoenolpyruvate, 0.2 mM NADH, 5 units of type III rabbit muscle pyruvate kinase, and 10 units of type II rabbit muscle lactate dehydrogenase); 3.45 mM for Gly (mutant enzyme Q226A, at 25°C in 100 mM HEPES (pH 7.5), 150 mM NaCl, 20 mM MgCl2, 2.5 mM gamma-glutamylcysteine, 10 mM glycine, 2.5 mM disodium ATP, 2 mM sodium phosphoenolpyruvate, 0.2 mM NADH, 5 units of type III rabbit muscle pyruvate kinase, and 10 units of type II rabbit muscle lactate dehydrogenase); 3.6 mM for gamma-Glu-L-Cys (mutant enzyme Q226A, at 25°C in 100 mM HEPES (pH 7.5), 150 mM NaCl, 20 mM MgCl2, 2.5 mM gamma-glutamylcysteine, 10 mM glycine, 2.5 mM disodium ATP, 2 mM sodium phosphoenolpyruvate, 0.2 mM NADH, 5 units of type III rabbit muscle pyruvate kinase, and 10 units of type II rabbit muscle lactate dehydrogenase); 4.04 mM for Gly (mutant enzyme E220A, at 25°C in 100 mM HEPES (pH 7.5), 150 mM NaCl, 20 mM MgCl2, 2.5 mM gamma-glutamylcysteine, 10 mM glycine, 2.5 mM disodium ATP, 2 mM sodium phosphoenolpyruvate, 0.2 mM NADH, 5 units of type III rabbit muscle pyruvate kinase, and 10 units of type II rabbit muscle lactate dehydrogenase); 4.17 mM for Gly (mutant enzyme R454K, at 25°C in 100 mM HEPES (pH 7.5), 150 mM NaCl, 20 mM MgCl2, 2.5 mM gamma-glutamylcysteine, 10 mM glycine, 2.5 mM disodium ATP, 2 mM sodium phosphoenolpyruvate, 0.2 mM NADH, 5 units of type III rabbit muscle pyruvate kinase, and 10 units of type II rabbit muscle lactate dehydrogenase); 6.59 mM for Gly (mutant enzyme N376A, at 25°C in 100 mM HEPES (pH 7.5), 150 mM NaCl, 20 mM MgCl2, 2.5 mM gamma-glutamylcysteine, 10 mM glycine, 2.5 mM disodium ATP, 2 mM sodium phosphoenolpyruvate, 0.2 mM NADH, 5 units of type III rabbit muscle pyruvate kinase, and 10 units of type II rabbit muscle lactate dehydrogenase)
KM: 7.03 mM for gamma-Glu-L-Cys (mutant enzyme R274K, at 25°C in 100 mM HEPES (pH 7.5), 150 mM NaCl, 20 mM MgCl2, 2.5 mM gamma-glutamylcysteine, 10 mM glycine, 2.5 mM disodium ATP, 2 mM sodium phosphoenolpyruvate, 0.2 mM NADH, 5 units of type III rabbit muscle pyruvate kinase, and 10 units of type II rabbit muscle lactate dehydrogenase); 7.57 mM for Gly (mutant enzyme R132K, at 25°C in 100 mM HEPES (pH 7.5), 150 mM NaCl, 20 mM MgCl2, 2.5 mM gamma-glutamylcysteine, 10 mM glycine, 2.5 mM disodium ATP, 2 mM sodium phosphoenolpyruvate, 0.2 mM NADH, 5 units of type III rabbit muscle pyruvate kinase, and 10 units of type II rabbit muscle lactate dehydrogenase); 16.1 mM for Gly (mutant enzyme R454A, at 25°C in 100 mM HEPES (pH 7.5), 150 mM NaCl, 20 mM MgCl2, 2.5 mM gamma-glutamylcysteine, 10 mM glycine, 2.5 mM disodium ATP, 2 mM sodium phosphoenolpyruvate, 0.2 mM NADH, 5 units of type III rabbit muscle pyruvate kinase, and 10 units of type II rabbit muscle lactate dehydrogenase)
kcat: 0.011 s-1 for gamma-Glu-L-Cys (mutant enzyme K456M, at 25°C in 100 mM HEPES (pH 7.5), 150 mM NaCl, 20 mM MgCl2, 2.5 mM gamma-glutamylcysteine, 10 mM glycine, 2.5 mM disodium ATP, 2 mM sodium phosphoenolpyruvate, 0.2 mM NADH, 5 units of type III rabbit muscle pyruvate kinase, and 10 units of type II rabbit muscle lactate dehydrogenase); 0.059 s-1 for gamma-Glu-L-Cys (mutant enzyme R132K, at 25°C in 100 mM HEPES (pH 7.5), 150 mM NaCl, 20 mM MgCl2, 2.5 mM gamma-glutamylcysteine, 10 mM glycine, 2.5 mM disodium ATP, 2 mM sodium phosphoenolpyruvate, 0.2 mM NADH, 5 units of type III rabbit muscle pyruvate kinase, and 10 units of type II rabbit muscle lactate dehydrogenase); 0.062 s-1 for Gly (mutant enzyme R132K, at 25°C in 100 mM HEPES (pH 7.5), 150 mM NaCl, 20 mM MgCl2, 2.5 mM gamma-glutamylcysteine, 10 mM glycine, 2.5 mM disodium ATP, 2 mM sodium phosphoenolpyruvate, 0.2 mM NADH, 5 units of type III rabbit muscle pyruvate kinase, and 10 units of type II rabbit muscle lactate dehydrogenase); 0.071 s-1 for ATP (mutant enzyme R132K, at 25°C in 100 mM HEPES (pH 7.5), 150 mM NaCl, 20 mM MgCl2, 2.5 mM gamma-glutamylcysteine, 10 mM glycine, 2.5 mM disodium ATP, 2 mM sodium phosphoenolpyruvate, 0.2 mM NADH, 5 units of type III rabbit muscle pyruvate kinase, and 10 units of type II rabbit muscle lactate dehydrogenase); 0.077 s-1 for gamma-Glu-L-Cys (mutant enzyme R454A, at 25°C in 100 mM HEPES (pH 7.5), 150 mM NaCl, 20 mM MgCl2, 2.5 mM gamma-glutamylcysteine, 10 mM glycine, 2.5 mM disodium ATP, 2 mM sodium phosphoenolpyruvate, 0.2 mM NADH, 5 units of type III rabbit muscle pyruvate kinase, and 10 units of type II rabbit muscle lactate dehydrogenase); 0.079 s-1 for ATP (mutant enzyme R454A, at 25°C in 100 mM HEPES (pH 7.5), 150 mM NaCl, 20 mM MgCl2, 2.5 mM gamma-glutamylcysteine, 10 mM glycine, 2.5 mM disodium ATP, 2 mM sodium phosphoenolpyruvate, 0.2 mM NADH, 5 units of type III rabbit muscle pyruvate kinase, and 10 units of type II rabbit muscle lactate dehydrogenase); 0.08 s-1 for Gly (mutant enzyme R454A, at 25°C in 100 mM HEPES (pH 7.5), 150 mM NaCl, 20 mM MgCl2, 2.5 mM gamma-glutamylcysteine, 10 mM glycine, 2.5 mM disodium ATP, 2 mM sodium phosphoenolpyruvate, 0.2 mM NADH, 5 units of type III rabbit muscle pyruvate kinase, and 10 units of type II rabbit muscle lactate dehydrogenase); 0.15 s-1 for ATP (mutant enzyme K456M, at 25°C in 100 mM HEPES (pH 7.5), 150 mM NaCl, 20 mM MgCl2, 2.5 mM gamma-glutamylcysteine, 10 mM glycine, 2.5 mM disodium ATP, 2 mM sodium phosphoenolpyruvate, 0.2 mM NADH, 5 units of type III rabbit muscle pyruvate kinase, and 10 units of type II rabbit muscle lactate dehydrogenase); 0.157 s-1 for Gly (mutant enzyme E371Q, at 25°C in 100 mM HEPES (pH 7.5), 150 mM NaCl, 20 mM MgCl2, 2.5 mM gamma-glutamylcysteine, 10 mM glycine, 2.5 mM disodium ATP, 2 mM sodium phosphoenolpyruvate, 0.2 mM NADH, 5 units of type III rabbit muscle pyruvate kinase, and 10 units of type II rabbit muscle lactate dehydrogenase); 0.158 s-1 for gamma-Glu-L-Cys (mutant enzyme E371Q, at 25°C in 100 mM HEPES (pH 7.5), 150 mM NaCl, 20 mM MgCl2, 2.5 mM gamma-glutamylcysteine, 10 mM glycine, 2.5 mM disodium ATP, 2 mM sodium phosphoenolpyruvate, 0.2 mM NADH, 5 units of type III rabbit muscle pyruvate kinase, and 10 units of type II rabbit muscle lactate dehydrogenase); 0.17 s-1 for ATP (mutant enzyme E371Q, at 25°C in 100 mM HEPES (pH 7.5), 150 mM NaCl, 20 mM MgCl2, 2.5 mM gamma-glutamylcysteine, 10 mM glycine, 2.5 mM disodium ATP, 2 mM sodium phosphoenolpyruvate, 0.2 mM NADH, 5 units of type III rabbit muscle pyruvate kinase, and 10 units of type II rabbit muscle lactate dehydrogenase); 0.22 s-1 for Gly (mutant enzyme R274K, at 25°C in 100 mM HEPES (pH 7.5), 150 mM NaCl, 20 mM MgCl2, 2.5 mM gamma-glutamylcysteine, 10 mM glycine, 2.5 mM disodium ATP, 2 mM sodium phosphoenolpyruvate, 0.2 mM NADH, 5 units of type III rabbit muscle pyruvate kinase, and 10 units of type II rabbit muscle lactate dehydrogenase); 0.29 s-1 for Gly (mutant enzyme K456M, at 25°C in 100 mM HEPES (pH 7.5), 150 mM NaCl, 20 mM MgCl2, 2.5 mM gamma-glutamylcysteine, 10 mM glycine, 2.5 mM disodium ATP, 2 mM sodium phosphoenolpyruvate, 0.2 mM NADH, 5 units of type III rabbit muscle pyruvate kinase, and 10 units of type II rabbit muscle lactate dehydrogenase)
kcat: 0.37 s-1 for Gly (mutant enzyme Q226A, at 25°C in 100 mM HEPES (pH 7.5), 150 mM NaCl, 20 mM MgCl2, 2.5 mM gamma-glutamylcysteine, 10 mM glycine, 2.5 mM disodium ATP, 2 mM sodium phosphoenolpyruvate, 0.2 mM NADH, 5 units of type III rabbit muscle pyruvate kinase, and 10 units of type II rabbit muscle lactate dehydrogenase); 0.383 s-1 for gamma-Glu-L-Cys (mutant enzyme N376A, at 25°C in 100 mM HEPES (pH 7.5), 150 mM NaCl, 20 mM MgCl2, 2.5 mM gamma-glutamylcysteine, 10 mM glycine, 2.5 mM disodium ATP, 2 mM sodium phosphoenolpyruvate, 0.2 mM NADH, 5 units of type III rabbit muscle pyruvate kinase, and 10 units of type II rabbit muscle lactate dehydrogenase); 0.45 s-1 for ATP (mutant enzyme R274K, at 25°C in 100 mM HEPES (pH 7.5), 150 mM NaCl, 20 mM MgCl2, 2.5 mM gamma-glutamylcysteine, 10 mM glycine, 2.5 mM disodium ATP, 2 mM sodium phosphoenolpyruvate, 0.2 mM NADH, 5 units of type III rabbit muscle pyruvate kinase, and 10 units of type II rabbit muscle lactate dehydrogenase); 0.61 s-1 for ATP (mutant enzyme N376A, at 25°C in 100 mM HEPES (pH 7.5), 150 mM NaCl, 20 mM MgCl2, 2.5 mM gamma-glutamylcysteine, 10 mM glycine, 2.5 mM disodium ATP, 2 mM sodium phosphoenolpyruvate, 0.2 mM NADH, 5 units of type III rabbit muscle pyruvate kinase, and 10 units of type II rabbit muscle lactate dehydrogenase); 0.72 s-1 for ATP (mutant enzyme Q226A, at 25°C in 100 mM HEPES (pH 7.5), 150 mM NaCl, 20 mM MgCl2, 2.5 mM gamma-glutamylcysteine, 10 mM glycine, 2.5 mM disodium ATP, 2 mM sodium phosphoenolpyruvate, 0.2 mM NADH, 5 units of type III rabbit muscle pyruvate kinase, and 10 units of type II rabbit muscle lactate dehydrogenase); 0.842 s-1 for gamma-Glu-L-Cys (mutant enzyme R274K, at 25°C in 100 mM HEPES (pH 7.5), 150 mM NaCl, 20 mM MgCl2, 2.5 mM gamma-glutamylcysteine, 10 mM glycine, 2.5 mM disodium ATP, 2 mM sodium phosphoenolpyruvate, 0.2 mM NADH, 5 units of type III rabbit muscle pyruvate kinase, and 10 units of type II rabbit muscle lactate dehydrogenase); 0.973 s-1 for gamma-Glu-L-Cys (mutant enzyme Q226A, at 25°C in 100 mM HEPES (pH 7.5), 150 mM NaCl, 20 mM MgCl2, 2.5 mM gamma-glutamylcysteine, 10 mM glycine, 2.5 mM disodium ATP, 2 mM sodium phosphoenolpyruvate, 0.2 mM NADH, 5 units of type III rabbit muscle pyruvate kinase, and 10 units of type II rabbit muscle lactate dehydrogenase); 1.03 s-1 for Gly (mutant enzyme N376A, at 25°C in 100 mM HEPES (pH 7.5), 150 mM NaCl, 20 mM MgCl2, 2.5 mM gamma-glutamylcysteine, 10 mM glycine, 2.5 mM disodium ATP, 2 mM sodium phosphoenolpyruvate, 0.2 mM NADH, 5 units of type III rabbit muscle pyruvate kinase, and 10 units of type II rabbit muscle lactate dehydrogenase); 1.08 s-1 for Gly (mutant enzyme E220A, at 25°C in 100 mM HEPES (pH 7.5), 150 mM NaCl, 20 mM MgCl2, 2.5 mM gamma-glutamylcysteine, 10 mM glycine, 2.5 mM disodium ATP, 2 mM sodium phosphoenolpyruvate, 0.2 mM NADH, 5 units of type III rabbit muscle pyruvate kinase, and 10 units of type II rabbit muscle lactate dehydrogenase); 1.33 s-1 for Gly (mutant enzyme Q226N, at 25°C in 100 mM HEPES (pH 7.5), 150 mM NaCl, 20 mM MgCl2, 2.5 mM gamma-glutamylcysteine, 10 mM glycine, 2.5 mM disodium ATP, 2 mM sodium phosphoenolpyruvate, 0.2 mM NADH, 5 units of type III rabbit muscle pyruvate kinase, and 10 units of type II rabbit muscle lactate dehydrogenase); 1.46 s-1 for ATP (mutant enzyme E220A, at 25°C in 100 mM HEPES (pH 7.5), 150 mM NaCl, 20 mM MgCl2, 2.5 mM gamma-glutamylcysteine, 10 mM glycine, 2.5 mM disodium ATP, 2 mM sodium phosphoenolpyruvate, 0.2 mM NADH, 5 units of type III rabbit muscle pyruvate kinase, and 10 units of type II rabbit muscle lactate dehydrogenase); 1.485 s-1 for gamma-Glu-L-Cys (mutant enzyme Q226N, at 25°C in 100 mM HEPES (pH 7.5), 150 mM NaCl, 20 mM MgCl2, 2.5 mM gamma-glutamylcysteine, 10 mM glycine, 2.5 mM disodium ATP, 2 mM sodium phosphoenolpyruvate, 0.2 mM NADH, 5 units of type III rabbit muscle pyruvate kinase, and 10 units of type II rabbit muscle lactate dehydrogenase); 1.51 s-1 for gamma-Glu-L-Cys (mutant enzyme E220A, at 25°C in 100 mM HEPES (pH 7.5), 150 mM NaCl, 20 mM MgCl2, 2.5 mM gamma-glutamylcysteine, 10 mM glycine, 2.5 mM disodium ATP, 2 mM sodium phosphoenolpyruvate, 0.2 mM NADH, 5 units of type III rabbit muscle pyruvate kinase, and 10 units of type II rabbit muscle lactate dehydrogenase)